Pathway figure: mTOR signaling pathway extracted from KEGG database
Paper: Clinical Application of Development of Nonantibiotic Macrolides That Correct Inflammation-Driven Immune Dysfunction in Inflammatory Skin Diseases. Carmen Rodriguez-Cerdeira, et al. Mediators Inflamm. 2012;2012:563709. PMC3507315, F9
Automatic matches of the figure's words to Homo sapiens gene names (unchecked): MTOR, RICTOR, TSC2, RHEB, EIF4E, BRAF
Automatic matches of the figure's words to Mus musculus gene names (unchecked): Mtor, ras, Rictor, Tsc2, Rheb, Eif4e, Braf

Caption: mTOR signaling pathway extracted from KEGG database [].
